MNXR192066: L-tryptophan:oxygen 2'-oxidoreductase (side-chain-cleaving)

Reaction: CO2 (MNXM13) + (2R)-2-hydroxy-2-(indol-3-yl)acetaldehyde (MNXM2936) + NH4(+) (MNXM729302) = H(+) (MNXM1) + O2 (MNXM735438) + L-tryptophan (MNXM741553)
Mass and charge balanced.
Compounds:
- CO2 (MNXM13; chebi:16526), CO2, charge 0, SMILES O=C=O
- (2R)-2-hydroxy-2-(indol-3-yl)acetaldehyde (MNXM2936; metacycM:3-INDOLYLGLYCOLALDEHYDE), C10H9NO2, charge 0, SMILES O=C[C@H](O)C1=CNC2=C1C=CC=C2
- NH4(+) (MNXM729302; chebi:28938), H4N, charge 1, SMILES [H][N+]([H])([H])[H]
- H(+) (MNXM1; mnx:PROTON), H, charge 1, SMILES [H+]
- O2 (MNXM735438; chebi:15379), O2, charge 0, SMILES O=O
- L-tryptophan (MNXM741553; chebi:57912), C11H12N2O2, charge 0, SMILES [NH3+][C@@H](CC1=CNC2=C1C=CC=C2)C(=O)[O-]
EC numbers: 1.13.99.3 (tryptophan 2'-dioxygenase)

The same reaction in each source database:
- KEGG R00681 (L-tryptophan:oxygen 2'-oxidoreductase (side-chain-cleaving)): L-Tryptophan + Oxygen <=> (Indol-3-yl)glycolaldehyde + Ammonia + CO2
- Rhea 22620: L-tryptophan + O2 + H(+) = 3-indoleglycolaldehyde + NH4(+) + CO2
- ModelSEED rxn00480 (L-Tryptophan:oxygen 2'-oxidoreductase (side-chain-cleaving); L-tryptophan:oxygen 2'-oxidoreductase (side-chain-cleaving); R00681; TSO; TSO I; TSO II; indole-3-alkane alpha-hydroxylase; indolyl-3-alkan alpha-hydroxylase; tryptophan 2'-dioxygenase; tryptophan side chain oxidase; tryptophan side chain oxidase II; tryptophan side chain oxidase type I; tryptophan side-chain alpha,beta-oxidase; tryptophan side-chain oxidase): O2 + L-Tryptophan + H+ = CO2 + NH3 + 3-Indoleglycolaldehyde
- ModelSEED rxn42004: O2 + L-Tryptophan + H+ = CO2 + 3-Indoleglycolaldehyde + NH4+
